Relations of Homo sapiens MFSD2B in Comparative Toxicogenomics Database, through Pathway Commons

MFSD2B is affected by N(alpha)-methyl-L-tryptophan [PMID 31054353]; aristolochic acid A [PMID 33212167]; benzo[a]pyrene [PMID 27901495]; bisphenol A [PMID 31601247]; urethane [PMID 28818685]; valproic acid [PMID 29154799].